Molecular Docking as a Therapeutic Approach for Targeting Cancer Stem Cell Metabolic Processes
Molecular Docking as a Therapeutic Approach for Targeting Cancer Stem Cell Metabolic Processes. Babak Arjmand, et al. Front Pharmacol. 2022;13:768556. PMC8899123, F3

Mechanism of action of drugs analyzed by molecular docking on the metabolic processes of CSCs. The ligands and targets have been investigated by molecular docking. Nine effective drugs, including compound #25, andrographolide, mitoketoscins, emetine, cortistatin, solamargine, solasonine, tylophorine, and CIN-RM are known to affect the biological processes and signaling pathways of CSCs. 1) Compound #25 prevents the assembly of the Skp2-SCF complex by binding to Skp2. Hence, it inhibits two pathways including non-proteolytic K63-linked ubiquitination of Akt and ubiquitination and degradation of p27, which ultimately inhibit the development of tumor features. 2) Andrographolide increases intrinsic apoptosis in CSCs (especially in breast cancer) by inhibiting survivin, caspase-9, and caspase-3.3) Mitoketoscins stop the recycling of ketone bodies into Acetyl-CoA by inhibiting two proteins, including OXCT1 and ACAT1. Hence ATP production is stopped and oxidative mitochondrial metabolism in CSCs is inhibited. 4) Emetine and 5) Cortistatin, can target CSCs by binding to sonic Hh, Smo and, gli protein. 6) Solamargine can affect sonic hedgehog and gli proteins by its pharmacophores. 7) Solasonine and 8) Tylophorine modulate the Hh pathway by affecting gli proteins. 9) CIN-RM can lead to upstream inhibition of the Akt pathway and reduction of CSCs markers, which decrease the expression level of transcription factors involved in self-renewal, such as c-Myc, Nanog, Oct4, and Sox2. CIN-RM can inhibit mTOR pathway. Abbreviations: ATP, Adenosine triphosphate; CIN-RM, Hydroquinone 5-O-cinnamoyl ester of renieramycin M; CSCs, Cancer stem cells; Hh, Hedgehog; mTOR, Mammalian target of rapamycin; Smo, smoothened (; ; ; ; ; ; ).

Automatic matches of the figure's words to Homo sapiens gene names (unchecked): SKP1, SKP2, MTOR, OXCT1, SUFU, SHH, SMO
Automatic matches of the figure's words to Mus musculus gene names (unchecked): Skp1, Skp2, Mtor, Oxct1, Sufu, Shh, Smo
